Curated chemical-gene interactions, Comparative Toxicogenomics Database
Organism: Coturnix japonica

The compound binds to protein:
- ESR1 (PMID 19022364)

Interactions in context:
- Dihydrotestosterone inhibits the reaction [the compound binds to ESR1 protein] (PMID 19022364)
- Ethinyl the compound inhibits the reaction [the compound binds to ESR1 protein] (PMID 19022364)

Compound: Estradiol (MeSH D004958)
